NSP 805
Cavia, Comparative Toxicogenomics Database, MeSH C082248

NSP 805 results in decreased activity of protein:
- PDE3A (PMID 7687727)
